Drug: Octicizer (USAN)
KEGG drug D05224

## Properties
* Formula: C20H27O4P
* Exact mass: 362.1647
* Mol weight: 362.40

## Efficacy
* Pharmaceutic aid (plasticizer)

## Cross-references
* CAS: 1241-94-7
* PubChem: 47206943
* LigandBox: D05224
* J-GLOBAL: J7.469A
